Pathway: L-rhamnose metabolism
Organism: Salmonella enteritidis PT4 (strain P125109)

Class: Carbohydrate metabolism

Member: L-rhamnose mutarotase, gene rhaM (SEN3834), UniProt B5QWX9, EC 5.1.3.32
  alpha-L-rhamnose = beta-L-rhamnose [RHEA:25584]
  Location: Cytoplasm
  Evidence for the pathway: by sequence model
